Tetrahydrofolate interconversion in Herpetosiphon aurantiacus (strain ATCC 23779 / DSM 785 / 114-95)

Class: One-carbon metabolism

Member: Formate--tetrahydrofolate ligase, gene fhs (Haur_1499), UniProt A9B4H8, EC 6.3.4.3
  (6S)-5,6,7,8-tetrahydrofolate + formate + ATP = (6R)-10-formyltetrahydrofolate + ADP + phosphate [RHEA:20221]
  Evidence for the pathway: by sequence model
Member: Bifunctional protein FolD, gene folD (Haur_4471), UniProt A9AZP9, EC 1.5.1.5, 3.5.4.9
  (6R)-5,10-methylene-5,6,7,8-tetrahydrofolate + NADP(+) = (6R)-5,10-methenyltetrahydrofolate + NADPH [RHEA:22812]
  (6R)-5,10-methenyltetrahydrofolate + H2O = (6R)-10-formyltetrahydrofolate + H(+) [RHEA:23700]
  Evidence for the pathway: by sequence model
Member: Serine hydroxymethyltransferase, gene glyA (Haur_0851), UniProt A9AYB7, EC 2.1.2.1
  (6R)-5,10-methylene-5,6,7,8-tetrahydrofolate + glycine + H2O = (6S)-5,6,7,8-tetrahydrofolate + L-serine [RHEA:15481]
  Cofactors: pyridoxal 5'-phosphate
  Location: Cytoplasm
  Function: Catalyzes the reversible interconversion of serine and glycine with tetrahydrofolate (THF) serving as the one-carbon carrier. This reaction serves as the major source of one-carbon groups required for the biosynthesis of purines, thymidylate, methionine, and other important biomolecules. Also exhibits THF-independent aldolase activity toward beta-hydroxyamino acids, producing glycine and aldehydes, via a retro-aldol mechanism.
  Evidence for the pathway: by sequence model
